ACAA2 (acetyl-CoA acyltransferase 2)
Signalling relations curated in SPIKE. Organism: Homo sapiens.

- Downstream: ACAA2 inhibits (-) BNIP3 by physical interaction [Burton 2009, PMID 19136941]
- Interacts with: SCP2 (IP) [PMID 16189514]